Enzyme: Ripk1
Organism: Mus musculus
Source: iPTMnet
Note: the organism is that of the substrates

Substrates (phosphorylation sites) (1):
- Ripk1 (receptor (TNFRSF)-interacting serine-threonine kinase 1): S166 (UniProt); PMID 27819682
